XYLT1 (Homo sapiens): relations recorded in Comparative Toxicogenomics Database
This database curates links between chemicals and genes. Its gene-to-gene pairs are inferred by rule, often only because both genes are linked to the same chemical, so the cited papers may not show a direct effect.

XYLT1 has its expression controlled by EGF [PMID 24758408]; NOG [PMID 27188386].
XYLT1 is affected by 17beta-estradiol [PMID 24758408]; 2,2',4,4'-Tetrabromodiphenyl ether [PMID 31675489]; 2,4,6-tribromophenol [PMID 31675489]; 2,4-dibromophenyl 2,4,6-tribromophenyl ether [PMID 31675489]; 3,3',5,5'-tetrabromobisphenol A [PMID 31675489]; 4,4'-sulfonyldiphenol [PMID 31601247, 34979203]; Arsenic [PMID 25304211]; Resveratrol [PMID 23557933]; all-trans-retinoic acid [PMID 23724009, 33167477]; benzo[a]pyrene [PMID 27901495]; benzo[a]pyrene diol epoxide I [PMID 20382639]; bisphenol A [PMID 31675489]; cisplatin [PMID 27392435, 27594783]; decabromodiphenyl ether [PMID 31675489]; diuron [PMID 35967413]; dorsomorphin [PMID 27188386]; levonorgestrel [PMID 19074003]; methylmercury chloride [PMID 28001369]; microcystin-LR [PMID 29518473]; perfluorooctanoic acid [PMID 36326898]; phenylmercury acetate [PMID 26272509, 27188386]; poly(amido amine) [PMID 23806026]; silicon dioxide [PMID 23806026]; sodium arsenite [PMID 34032870]; sunitinib [PMID 31533062].
XYLT1 is affected by temozolomide [PMID 31758290]; testosterone undecanoate [PMID 19074003]; trichostatin A [PMID 24935251, 26272509, 27188386]; urethane [PMID 28818685]; valproic acid [PMID 23179753, 24935251, 26272509, 27188386, 28001369, 29427782]; vorinostat [PMID 26272509, 27188386].